ACAD11 (Homo sapiens): relations recorded in Recon X
Pathway Commons derived these pairs by rule from the database's reactions. Any PMIDs belong to those reactions, and may not test the pair.

ACAD11 catalyses a step that follows the step catalysed by ACAA2 [PMID 2565344, 3035565, 7698750, 8276399, 9469587, 9819701 and 6 more]; ACADL [PMID 1047780, 2565344, 3035565, 7698750, 8276399, 8973539 and 8 more]; ACADM [PMID 1047780, 2565344, 3035565, 7698750, 8276399, 8973539 and 9 more]; ACADS [PMID 2565344, 3035565, 7698750, 8276399, 12359132, 12359260 and 1 more]; ACADSB [PMID 1047780, 2565344, 3035565, 7698750, 8276399, 8973539 and 7 more]; ACAT1 [PMID 676035, 2565344, 3035565, 7698750, 8276399, 12359132 and 2 more]; ACOT2 [PMID 2565344, 3035565, 7698750, 8276399, 11013297, 12359132 and 2 more]; ACOT7 [PMID 2565344, 3035565, 7698750, 8276399, 11013297, 12359132 and 2 more]; ACOX1 [PMID 1047780, 2565344, 3035565, 7698750, 8276399, 8973539 and 6 more]; ACSM1 [PMID 2565344, 3297476, 11470804]; ACSS1 [PMID 2565344, 3035565, 7698750, 8276399, 11150295, 12359132 and 2 more]; ALDH6A1 [PMID 1527093, 2565344, 3035565, 7698750, 8276399, 10947204 and 3 more]; CPT2 [PMID 2565344]; CRAT [PMID 2565344, 3035565, 3759988, 7698750, 8276399, 11257506 and 3 more]; ECHS1 [PMID 2565344, 3035565, 7698750, 8276399, 12359132, 12359260 and 3 more]; ETFA [PMID 2565344, 3035565, 3170610, 7601336, 7698750, 8276399 and 3 more]; ETFB [PMID 2565344, 3035565, 3170610, 7601336, 7698750, 8276399 and 3 more]; HADH [PMID 2565344, 3035565, 7698750, 8276399, 12359132, 12359260 and 3 more]; HADHB [PMID 2565344, 3035565, 7698750, 8276399, 9469587, 9819701 and 4 more]; MLYCD [PMID 2565344, 3035565, 7698750, 8276399, 12123667, 12359132 and 3 more]; SCP2 [PMID 2565344, 3035565, 7698750, 8276399, 10706581, 12359132 and 2 more]; SDHA [PMID 2565344, 3035565, 6945861, 7698750, 8276399, 12359132 and 2 more]; SDHB [PMID 2565344, 3035565, 6945861, 7698750, 8276399, 12359132 and 2 more]; SDHC [PMID 2565344, 3035565, 6945861, 7698750, 8276399, 12359132 and 2 more]; SDHD [PMID 2565344, 3035565, 6945861, 7698750, 8276399, 12359132 and 2 more].
ACAD11 catalyses a step that precedes the step catalysed by AUH [PMID 2565344, 3035565, 7558027, 7698750, 8276399, 8824301 and 4 more]; ECHDC2 [PMID 2565344, 7558027, 9073515]; ECHS1 [PMID 2565344, 3035565, 7558027, 7698750, 8276399, 8824301 and 4 more]; ENTPD1 [PMID 2565344, 3081514]; ENTPD3 [PMID 2565344, 3081514]; ENTPD8 [PMID 2565344, 3081514]; HADHB [PMID 2565344, 3035565, 7558027, 7698750, 8276399, 8824301 and 4 more].
ACAD11 controls consumption of FAD [PMID 2565344, 3035565, 7698750, 8276399, 12359132, 12359260 and 1 more]; butyryl-CoA(4-) [PMID 2565344]; propionyl-CoA(4-) [PMID 2565344, 3035565, 7698750, 8276399, 12359132, 12359260 and 1 more].
ACAD11 controls production of acryloyl-CoA(4-) [PMID 2565344, 3035565, 7698750, 8276399, 12359132, 12359260 and 1 more]; crotonoyl-CoA(4-) [PMID 2565344].